The 6 TMS DUF1275/Pf06912 (DUF1275) Family (TC 9.B.143)
=======================================================

Transporter Classification Database family. Class 9: Incompletely Characterized Transport Systems; subclass 9.B: Putative transport proteins. Superfamily: Major Facilitator (MFS) Superfamily.

Many bacterial DUF1275 family proteins are retrieved in PSI BLAST searches with iterations. It is a large family with members having a fairly uniform topology of 6 TMSs as expected for half-sized protein members of the MFS. Some members are encoded by a gene adjacent to a probable YtcJ-like metalo-amido-hydrolase suggesting a role in uptake of peptides or other amido compounds or efflux of their hydrolysis products.